UMP biosynthesis via de novo pathway in Bacteroides fragilis (strain YCH46)

Class: Pyrimidine metabolism

Sub-pathway: (S)-dihydroorotate from bicarbonate
Step 2 of 3: Aspartate carbamoyltransferase catalytic subunit, gene pyrB (BF2208), UniProt Q64U74, EC 2.1.3.2
  carbamoyl phosphate + L-aspartate = N-carbamoyl-L-aspartate + phosphate + H(+) [RHEA:20013]
  Function: Catalyzes the condensation of carbamoyl phosphate and aspartate to form carbamoyl aspartate and inorganic phosphate, the committed step in the de novo pyrimidine nucleotide biosynthesis pathway.
  Evidence for the pathway: by sequence model

Sub-pathway: orotate from (S)-dihydroorotate (NAD(+) route)
Step 1 of 1: Dihydroorotate dehydrogenase B (NAD(+)), catalytic subunit, gene pyrD (BF2400), UniProt Q64TN0, EC 1.3.1.14
  (S)-dihydroorotate + NAD(+) = orotate + NADH + H(+) [RHEA:13513]
  Cofactors: FMN
  Location: Cytoplasm
  Function: Catalyzes the conversion of dihydroorotate to orotate with NAD(+) as electron acceptor.

Sub-pathway: UMP from orotate
Step 1 of 2: Orotate phosphoribosyltransferase, gene pyrE (BF0510), UniProt Q64Z17, EC 2.4.2.10
  orotidine 5'-phosphate + diphosphate = orotate + 5-phospho-alpha-D-ribose 1-diphosphate [RHEA:10380]
  Cofactors: Mg(2+)
  Function: Catalyzes the transfer of a ribosyl phosphate group from 5-phosphoribose 1-diphosphate to orotate, leading to the formation of orotidine monophosphate (OMP).
  Evidence for the pathway: by sequence model
Step 2 of 2: Orotidine 5'-phosphate decarboxylase, gene pyrF (BF0909), UniProt Q64XW6, EC 4.1.1.23
  orotidine 5'-phosphate + H(+) = UMP + CO2 [RHEA:11596]
  Evidence for the pathway: by sequence model
